Taprenepag (USAN/INN)
KEGG drug D09968

Properties:
Formula: C24H22N4O5S
Exact mass: 478.1311
Mol weight: 478.52

Efficacy:
Antiglaucoma, Intraocular pressure lowering agent, Prostaglandin E2 receptor agonist

Targets:
PTGER2

Pathways of the targets:
Neuroactive ligand-receptor interaction (hsa04080)

Classification:
Target-based classification of drugs > G Protein-coupled receptors > Rhodopsin family > Prostaglandin > PTGER2

Comment:
Non-prostanoid prostaglandin receptor agonist
Chemical structure group: DG01895

Cross-references:
CAS: 752187-80-7
PubChem: 135626689
PDB-CCD: GNO[PDBj]
LigandBox: D09968
